MNXR186077: reaction in the MetaNetX namespace

Reaction: 4-aminophenol + H(+) + acetate = 4-acetamidophenol + H2O
Mass and charge balanced.
Compounds:
- 4-aminophenol (MNXM1712; chebi:17602), C6H7NO, charge 0, SMILES NC1=CC=C(O)C=C1
- H(+) (MNXM1; mnx:PROTON), H, charge 1, SMILES [H+]
- acetate (MNXM26; chebi:30089), C2H3O2, charge -1, SMILES CC(=O)[O-]
- 4-acetamidophenol (MNXM1944; chebi:46195), C8H9NO2, charge 0, SMILES CC(=O)NC1=CC=C(O)C=C1
- H2O (WATER; mnx:WATER), H2O, charge 0, SMILES [H]O[H]
EC numbers: 3.5.1

The same reaction in each source database:
- MetaCyc RXN-19419: acetaminophen + H2O => 4-aminophenol + acetate + H+
- ModelSEED rxn45058: H2O + Acetaminophen = Acetate + H+ + p-Aminophenol
